Parageobacillus thermoglucosidasius NCIMB 11955 genome-scale model (BioModels BIOMD0000001084): 00130 - Ubiquinone and other terpenoid-quinone biosynthesis
Organism: Parageobacillus thermoglucosidasius
9 reactions and 17 genes.

- L-Glutamate + 3-(4-Hydroxyphenyl)pyruvate <-> 2-Oxoglutarate + L-Tyrosine in the cytosol. L-tyrosine:2-oxoglutarate aminotransferase (EC 2.6.1.5, 2.6.1.57), encoded by RTMO00246 or RTMO04309 or RTMO03795 or RTMO00859 or RTMO03134 or RTMO03310.
- 2-Oxoglutarate + Isochorismate + H+ -> CO2 + 2-Succinyl-5-enolpyruvyl-6-hydroxy-3-cyclohexene-1-carboxylate in the cytosol. 2-succinyl-5-enolpyruvyl-6-hydroxy-3-cyclohexene-1-carboxylate synthase (EC 2.2.1.9), encoded by RTMO03224.
- 2-Succinyl-5-enolpyruvyl-6-hydroxy-3-cyclohexene-1-carboxylate -> 2-Succinyl-6-hydroxy-2,4-cyclohexadiene-1-carboxylate + Pyruvate in the cytosol. 2-succinyl-6-hydroxy-2,4-cyclohexadiene-1-carboxylate synthase (EC 4.2.99.20), encoded by RTMO12345.
- 2-Succinyl-6-hydroxy-2,4-cyclohexadiene-1-carboxylate -> H2O + 2-Succinylbenzoate in the cytosol. (1R,6R)-6-hydroxy-2-succinylcyclohexa-2,4-diene-1-carboxylate hydrolyase (2-succinylbenzoate-forming) (EC 4.2.1.113), encoded by RTMO03936.
- CoA + ATP + H+ + 2-Succinylbenzoate -> Pyrophosphate + AMP + 2-Succinylbenzoyl-CoA in the cytosol. O-Succinylbenzoate:CoA ligase (AMP-forming) (EC 6.2.1.26), encoded by RTMO03228 or RTMO01439.
- H+ + 2-Succinylbenzoyl-CoA -> H2O + 1,4-Dihydroxy-2-naphthoyl-CoA in the cytosol. 4-(2-carboxyphenyl)-4-oxobutanoyl-CoA dehydratase (cyclizing) (EC 4.1.3.36), encoded by RTMO03226 or RTMO01623.
- Chorismate <-> Isochorismate in the cytosol. chorismate hydroxymutase (EC 5.4.4.2), encoded by RTMO03328 or RTMO03222.
- all-trans-Octaprenyl diphosphate + H+ + 1,4-Dihydroxy-2-naphthoate -> CO2 + Demethylmenaquinol + Pyrophosphate in the cytosol. all-trans-polyprenyl diphosphate:1,4-dihydroxy-2-naphthoate polyprenyltransferase (EC 2.5.1.74), encoded by RTMO03220.
- Demethylmenaquinol + S-Adenosyl-L-methionine -> Menaquinol + S-Adenosyl-L-homocysteine + H+ in the cytosol. S-adenosyl-L-methione:demethylmenaquinone methyltransferase (EC 2.1.1.163), encoded by RTMO02388.